Mmp28 (MGI:MGI:2153062)
GO-CAM causal activity model. Organism: Mus musculus.

Annotated activities:
- Mmp28 has metalloendopeptidase activity [PMID 11574168]
- Mmp28 acts causally upstream of or within negative regulation of macrophage chemotaxis [PMID 19265166]
Other statements:
- Mmp28 (located in cytoplasm (part of club cell; part of lung epithelium)) [PMID 19265166]